MNXR192155: indole-3-acetaldehyde-oxime hydro-lyase

Reaction: (Z)-indol-3-ylacetaldehyde oxime = (indol-3-yl)acetonitrile + H2O
Mass and charge balanced.
Compounds:
- (Z)-indol-3-ylacetaldehyde oxime (MNXM1106909; chebi:48577), C10H10N2O, charge 0, SMILES O/N=C\CC1=CNC2=CC=CC=C12
- (indol-3-yl)acetonitrile (MNXM1746; chebi:17566), C10H8N2, charge 0, SMILES N#CCC1=CNC2=C1C=CC=C2
- H2O (WATER; mnx:WATER), H2O, charge 0, SMILES [H]O[H]
EC numbers: 4.99.1.6 (Transferred entry: 4.8.1.3)

The same reaction in each source database:
- MetaCyc RXN-19841: (Z)-indol-3-ylacetaldoxime => (indol-3-yl)acetonitrile + H2O
- ModelSEED rxn23702 (indole-3-acetaldehyde-oxime hydro-lyase; (indol-3-yl)acetaldehyde-oxime hydro-lyase; (indol-3-yl)acetaldehyde-oxime hydro-lyase [(indol-3-yl)acetonitrile-forming]; 3-indoleacetaldoxime hydro-lyase; RXN-1403.c; indole-3-acetaldoxime hydro-lyase; indoleacetaldoxime dehydratase; indoleacetaldoxime hydro-lyase): (Z)-3-indoleacetaldoxime = H2O + 3-Indoleacetonitrile
